A lipid-related gene of Macaca mulatta (LIPID MAPS Proteome Database).

Name of this entry: FADS3, fatty acid desaturase 3 (Macaca mulatta).